# Yersinia YopT to ITGA/B-RHOG-RAC signaling pathway
KEGG network element N01101, Homo sapiens
Type: Pathogen

Definition:
YopT -| RHOG

Steps:
1) YopT (yopT) inhibits RHOG.

Perturbants:
K08599 (YopT)  yopT; YopT peptidase

Genes:
RHOG; ras homolog family member G (GeneID 391)

Network maps:
Yersinia (nt06183)

Pathways:
Yersinia infection (hsa05135)

Diseases:
Plague (H00297)
Yersiniosis (H00298)

References:
Mohammadi S and Isberg RR. Yersinia pseudotuberculosis virulence determinants invasin, YopE, and YopT modulate RhoG activity and localization. Infect Immun 77:4771-82 (2009) doi:10.1128/IAI.00850-09
